Candidate Homo sapiens genes, from OCR of the figure and alias matching: CD28, CXCL1, CXCR1, CD44, CXCR2, VCAM1, CXCR3, TNF, IFNG

Caption: Bioengineering of CD8+ or CD4+ ACTeff cells with vastly improved capacity for homing into widespread, metastatic tissues is now possible by combinatorially leveraging and integrating new glycoengineering and genetic engineering technologies with the latest knowledge on immune cell homing and cancer metastatic circuitries. As shown, suboptimal and/or minimal native glycosylation of CD44 and PSGL-1 on ACTeff cells could be compensated for using a (1) cell-extrinsic GPS approach with requisite α1,3FT (e.g. FTVI or others) in generation of (2) E-selectin-binding CD44-sLeX (HCELL) and E/P-selectin binding PSGL-1-sLeX (CLA) homing determinants. GPS may advantageously generate additional, unidentified selectin-binding glycoprotein and glycolipid homing determinants (not shown). Consequent bimolecular association of HCELL with VLA-4 via a Rap/Rac signaling mechanism, or of PSGL-1 with VLA-4 (not shown), would activate VLA-4 adhesion to VCAM-1 via a ‘step-2 bypass’. (3–4) Cell-intrinsic creation of HCELL and CLA is shown, whereby viral transduction or transfection of mod-RNA, cDNA, or CRISPR-based platforms encoding α1,3FT (e.g. FTVI or others) would result in its cytoplasmic translation, insertion into the golgi compartment, and heightened synthesis of sLeX-selectin binding moieties on CD44 and PSGL-1 (and possibly other glycoproteins and glycolipids, not shown) transiting the secretory pathway. Genetically introduced (5) CXCR1 or CXCR2, normally low or absent on ACTeff cells, would prime Gαisignaling and homing responses when bound by cognate chemokines, CXCL1 or CXCL8, expressed by melanoma cells (or by other cancer types). (6) Genetic overexpression of αVβ3 or Mac-1 (αMβ2), also normally absent or low on ACTeff cells would, when rendered fully active potentially by (7) HCELL/PSGL-1 ‘step-2 bypass’ biomolecular association or by (8) CXCR1/CXCR2 chemokine receptor signaling, bind a plethora of diverse tumor endothelial adhesive proteins as shown. (9) Lesional targeting and homing specificity could be improved through positive selection and/or genetic overexpression of multiple different TCR, TCRgm or CAR receptors (and co-stimulators) recognizing diverse TA’s and with capacities to activate integrins as shown. (10) Preconditioning regimens applied either prior to and/or following ACTeff cell infusion could synergistically enhance trafficking capabilities through augmentation of tumor endothelial or ACTeff pro-homing determinants, including adhesion molecules, chemokines and chemokine receptors, and TA. Incorporation of inducible suicide genes (to limit ACTeff-associated cytokine storms and inflammation), immune checkpoint blockers, and inhibitors of immune-evasive mechanisms, these innovative homing and effector enhancement strategies could vastly improve immunotherapeutic outcomes in advanced cancer patients with widespread metastases.
Paper: T-Lymphocyte Homing: An Underappreciated yet Critical Hurdle for Successful Cancer Immunotherapy. Robert Sackstein, et al. Lab Invest. 2017 Jun;97(6):669-697. PMC5446300, Figure 4
Pathway figure: T-Lymphocyte Homing: An Underappreciated yet Critical Hurdle for Successful Cancer Immunotherapy
